Pathway figure: Schematic illustrating -adrenergic receptor signaling
Paper: Mechanisms of propranolol action in infantile hemangioma. Jina JY Kum, et al. Dermatoendocrinol. 2014 Jan-Dec;6(1):e979699. PMC4580045, F1

Caption: Schematic illustrating -adrenergic receptor signaling. Ligand binding to β-adrenergic receptors (β-ADRs) results in Gs-mediated activation of adenylyl cyclase (AC) and subsequent conversion of ATP into cAMP. Intracellular cAMP activates PKA to phosphorylate multiple target proteins. cAMP may also activate exchange protein activated by adenylyl cyclase (EPAC) leading mitogen-activated protein kinase signaling pathway and downstream effects on cellular processes. Another pathway activated by β-ADRs is the PI3 kinase and protein kinase B (Akt) pathway which may be initiated through dissociated Gβγ complex. In addition to G protein-mediated signaling, β-ADRs may also participate in G protein-independent signaling through β-arrestin and MAPK.
